Organism: Escherichia coli K-12 MG1655
Source: EcoCyc 27.1

Reactions in order:
1. a CDP-diacylglycerol + sn-glycerol 3-phosphate => CMP + an L-1-phosphatidylglycerol-phosphate + H+ (EC 2.7.8.5)
   enzyme: CDP-diacylglycerol—glycerol-3-phosphate 3-phosphatidyltransferase, encoded by pgsA (b1912); cofactors: Mg2+; inhibited by Ca2+, sn-glycerol 3-phosphate, a CDP-diacylglycerol (uncompetitive), L-glyceraldehyde 3-phosphate (competitive), a CDP-diacylglycerol; Km a CDP-diacylglycerol 46 µM, sn-glycerol 3-phosphate 320 µM; evidence: experimental. Note: High concentrations of CDP-diacylglycerol inhibit the reaction. The reaction proceeds through an ordered sequential Bi-Bi mechanism [PMID 793612, 3003065, 1323047].
2. an L-1-phosphatidylglycerol-phosphate + H2O => an L-1-phosphatidyl-glycerol + phosphate (EC 3.1.3.27)
   enzyme: phosphatidylglycerophosphatase, encoded by pgpB (b1278); evidence: experimental, PMID 6296050
   enzyme: phosphatidylglycerophosphatase, encoded by pgpC (b2560); cofactors: Mg2+; inhibited by Hg2+, phosphate, NaF; evidence: experimental, PMID 21148555, 1309518. Note: Non-isoform-specific kinetic data for partially purified enzyme from E. coli B showed a Km of 83 μM and a pH optimum of 7.0 for phosphatidylglycerophosphatase [PMID 4292860]. Data from an E. coli K-12 derivative showed a Km of 80 μM [PMID 1323035]. The pH optimum for the PgpC isoform was 7.0 [PMID 1309518].
   enzyme: phosphatidylglycerophosphatase, encoded by pgpA (b0418); cofactors: Mg2+; evidence: experimental, PMID 6296050, 21148555. Note: Non-isoform-specific kinetic data for partially purified enzyme from E. coli B showed a Km of 83 μM and a pH optimum of 7.0 for phosphatidylglycerophosphatase [PMID 4292860]. Data from an E. coli K-12 derivative showed a Km of 80 μM [PMID 1323035].
3. 2 L-1-phosphatidyl-glycerol => a cardiolipin + glycerol (EC 2.7.8.41)
   enzyme: cardiolipin synthase, encoded by clsA (b1249); activated by an L-1-phosphatidyl-inositol, an L-1-phosphatidyl-ethanolamine, an L-1-phosphatidylserine, phosphate, monopotassium phosphate; inhibited by dimyristoyl phosphatidate, a cardiolipin (allosteric), dipalmitoyl phosphatidate, 1-stearoyl-2-stearoyl-sn-glycerol 3-phosphate, (trans-, trans-)dioleoyl phosphatidate; evidence: experimental, PMID 353047, 1663113, 7918616, 19341704, 29933046. Note: The enzyme can weakly catalyze the reverse reaction with relaxed substrate specificity [PMID 1663113].  Based on its absence in a clsA mutant, ClsA can utilize phosphatidylcholine (not normally present in E. coli) and n-propanol to produce phosphatidylpropanol [PMID 29933046].
   enzyme: cardiolipin synthase, encoded by clsB (b0789); activated by phosphate; inhibited by a 1,2-diacyl-sn-glycerol-3-phosphate, a cardiolipin; evidence: experimental, PMID 10634942, 22988102, 27760827

Genes (6): pgsA, pgpB, pgpC, pgpA, clsA, clsB

Pathway name: cardiolipin biosynthesis I

Identifier: PWY-5668
Pathway class: Cardiolipin Biosynthesis
Part of: superpathway of phospholipid biosynthesis III (E. coli)
Linked pathways: a CDP-diacylglycerol -> CDP-diacylglycerol biosynthesis II -> CDP-diacylglycerol biosynthesis I; glycerone phosphate -> glycolysis I (from glucose 6-phosphate)
Key reactions: CARDIOLIPSYN-RXN
Evidence: experimental

Summary:
Cardiolipin is an anionic membrane phospholipid. In E. coli, it is one of only three major lipids present in the membrane. The anionic lipids are important for the biogenesis and function of membranes. Cardiolipin is present in the plasma membrane of bacteria and in the mitochondrial membrane in eukaryotes.

One route for cardiolipin biosynthesis is the condensation of two molecules of an L-1-phosphatidyl-glycerol, catalyzed by cardiolipin synthase 1.

Review:
